HIC2 (Homo sapiens): relations recorded in Comparative Toxicogenomics Database
Gene-to-gene relations here were derived automatically, often by joining two papers through a shared chemical. They need not mean that one gene acts on the other.

HIC2 has its expression controlled by PPARA [PMID 19710929].
HIC2 is affected by Arsenic [PMID 25304211]; CGP 52608 [PMID 28238834]; FR900359 [PMID 37730182]; Licochalcone B [PMID 33647349]; N,N,N',N'-tetrakis(2-pyridylmethyl)ethylenediamine [PMID 12756304]; acrolein [PMID 32699268, 32845096]; alpha-pinene [PMID 32699268]; aristolochic acid A [PMID 33212167]; atrazine [PMID 22378314]; benzo[a]pyrene [PMID 27901495, 30157460]; cadmium atom [PMID 35301059]; caffeine [PMID 35688186]; cisplatin [PMID 27392435]; dicrotophos [PMID 28302478]; doxorubicin [PMID 29803840]; formaldehyde [PMID 20655997]; methylmercury chloride [PMID 23179753]; ozone [PMID 32699268, 32845096]; paracetamol [PMID 21420995, 29067470]; pirinixic acid [PMID 19710929]; sodium arsenite [PMID 29361514, 34032870]; sulforaphane [PMID 31838189]; sunitinib [PMID 31533062]; valproic acid [PMID 17292431, 25979313]; volatile organic compound [PMID 32699268].
HIC2 is affected by vorinostat [PMID 27188386].
HIC2 is in a complex with RORA.